MNXR156803: Exchange reaction for gliclazide in intestinal lumen

Reaction: gliclazide (MNXM55072) [side 1] = gliclazide (MNXM55072) [side 2]
Mass and charge balanced. Transport between compartments.

The same reaction in each source database:
- BiGG EX_glz_e (Exchange reaction for gliclazide in intestinal lumen): Gliclazide [model boundary] = Gliclazide [extracellular]
- BiGG GLZitr: Gliclazide [endoplasmic reticulum] = Gliclazide [cytosol]
- BiGG GLZtd (Uptake of gliclazide into enterocytes): Gliclazide [cytosol] = Gliclazide [extracellular]
- VMH GLZitr: Gliclazide [cytosol] => Gliclazide [endoplasmic reticulum]
- VMH GLZtd: Gliclazide [extracellular] => Gliclazide [cytosol]
